OR10H3 (olfactory receptor, family 10, subfamily H, member 3)
Signalling relations curated in SPIKE. Organism: Homo sapiens.

- Member of: Olfactory receptors-F10 (family)